Riboflavin
Mus musculus, Comparative Toxicogenomics Database, MeSH D012256

Riboflavin analog results in increased activity of protein:
- Casp3, Casp8, Casp9, Mmp9 (PMID 20688149)

Riboflavin analog results in increased phosphorylation of protein:
- Akt1, Gsk3b (PMID 20688149)

Riboflavin results in increased phosphorylation of protein:
- Akt1, Gsk3b (PMID 20688149)

Riboflavin analog results in increased expression of protein:
- Ctnnb1, Runx2 (PMID 20688149)

Riboflavin results in increased activity of protein:
- Mmp9 (PMID 20688149)

Riboflavin analog results in increased cleavage of protein:
- Parp1 (PMID 20688149)

Riboflavin analog affects the expression of protein:
- Tnfsf11 (PMID 20688149)

Interactions in context:
- Lipopolysaccharides inhibits the reaction [Riboflavin results in increased expression of NOS2] (PMID 21356098)
- Lipopolysaccharides inhibits the reaction [Riboflavin results in increased expression of TNF] (PMID 21356098)

Effects on cell and tissue processes:
- Riboflavin inhibits the reaction [Lipopolysaccharides results in increased nitric oxide biosynthetic process], in RAW 264.7 Cells (PMID 22185406)
- [Diquat affects pteridine metabolic process] which results in decreased abundance of Riboflavin, in Kidney (PMID 36851058)
- [Dextran Sulfate affects riboflavin metabolic process] which results in decreased abundance of Riboflavin, in Testis (PMID 35093514)
- [Doxorubicin affects riboflavin metabolic process] which results in increased abundance of Riboflavin, in Heart (PMID 36100043)
- [furan affects xenobiotic metabolic process] which results in decreased abundance of Riboflavin, in Liver (PMID 32251705)
